galena oxidation (MetaCyc pathway)

2 reactions in ModelSEED biochemistry, ordered through shared intermediates.

1. O2 + 2 Sulfate + 6 H+ + 2 PbS => 2 H2O + 2 H2S + 2 Anglesite
  R261-RXN.c, rxn20697
2. H2S + Anglesite => Sulfate + H+ + PbS
  unnamed reaction, rxn43456

Classes: Chemoautotrophic Energy Metabolism; Generation of Precursor Metabolite and Energy